FAR6, fatty acyl-CoA reductase 6 (Arabidopsis thaliana)

Lipid-related gene in the LIPID MAPS Proteome Database (LMP010221). Gene ID 824837. UniProt B9TSP7.

Synonyms: fatty acid reductase 6
Alternate names: fatty acyl-CoA reductase 6
EC Number: 1.2.1.n2
Catalytic Activity: Hexadecanal + CoA + NADP(+) = hexadecanoyl-CoA + NADPH.
Function: Catalyzes the reduction of fatty acyl-CoA to fatty alcohols. May be involved in the generation of C30 primary alcohol. {ECO:0000269 PubMed:16980563, ECO:0000269 PubMed:19062129}.
Similarity: Belongs to the fatty acyl-CoA reductase family. {ECO:0000305}.
Subcellular Location: Plastid, chloroplast {ECO:0000305}.
KEGG pathways: Cutin, suberine and wax biosynthesis; Peroxisome
BioCyc pathways: cuticular wax biosynthesis
GO function: fatty-acyl-CoA reductase (alcohol-forming) activity (IDA)
GO process: lipid metabolic process (IEA); oxidation-reduction process (IDA); response to wounding (IEP)
GO component: chloroplast (IDA)
Domains: Fatty acyl-CoA reductase; Male sterility, NAD-binding; NAD(P)-binding domain